2,6-di-tert-butyl-4-(3-hydroxy-2,2-dimethylpropyl)phenol
Mus musculus, Comparative Toxicogenomics Database, MeSH C438607

Effects on cell and tissue processes:
- 2,6-di-tert-butyl-4-(3-hydroxy-2,2-dimethylpropyl)phenol inhibits the reaction [Vitamin A results in increased positive regulation of retinoic acid receptor signaling pathway], in Embryo, Mammalian, Fibroblasts, Cell Line (PMID 26820057)
